Organism: Homo sapiens

Regulation collected from pathway and interaction resources:
- FOXP3 (Forkhead box protein P3) regulates transcription of [this gene product] [HTRIdb; PMID 20554955]

Intercellular roles and location: ecm, intracellular, secreted

Target: LIPM
Identifier: Q5VYY2
Protein name: Lipase member M